CYP7B1 (Homo sapiens): relations recorded in Recon X
These relations were computed from reaction records, so a cited paper may support only one of the underlying steps.

CYP7B1 catalyses a step that follows the step catalysed by BAAT [PMID 12679481]; CH25H [PMID 9802883, 9852097, 10588945, 18252231, 18855023, 19439420 and 1 more].
CYP7B1 controls consumption of 25-hydroxycholesterol [PMID 9802883, 10588945, 18252231, 18855023, 19439420, 21214876]; 26-hydroxycholesterol [PMID 9802883, 10588945].
CYP7B1 controls production of 7alpha,25-dihydroxycholesterol [PMID 10588945]; 7alpha,26-dihydroxycholesterol [PMID 9802883, 10588945].